MNXR112225: CDP-abequose:NADP+ 4-oxidoreductase

Reaction: H(+) + CDP-4-dehydro-3,6-dideoxy-alpha-D-glucose + NADPH = NADP(+) + CDP-alpha-D-abequose
Mass and charge balanced.
EC numbers: 1.1.1.-; 1.1.1.341 (CDP-abequose synthase); 4.2.1.-

The same reaction in each source database:
- KEGG R08711 (CDP-abequose:NADP+ 4-oxidoreductase): CDP-4-dehydro-3,6-dideoxy-D-glucose + NADPH + H+ <=> CDP-abequose + NADP+
- MetaCyc RXN-9158: CDP-alpha-abequose + NADP+ <= CDP-4-dehydro-3,6-dideoxy-alpha-D-glucose + NADPH + H+
- Rhea 34563: CDP-alpha-D-abequose + NADP(+) = CDP-4-dehydro-3,6-dideoxy-alpha-D-glucose + NADPH + H(+)
- ModelSEED rxn13999 (CDP-abequose:NADP+ 4-oxidoreductase; R08711): NADPH + H+ + CDP-4-dehydro-3,6-dideoxy-D-glucose = NADP + CDP-abequose
